Phosphorylase b kinase gamma catalytic chain, testis/liver isoform (gene PHKG2, UniProt Q2KJ16, BMDBP01174)

Organism: Bos taurus
Type: enzyme
EC: 2.7.11.19
General function: Involved in ATP binding
Specific function: Catalytic subunit of the phosphorylase b kinase (PHK), which mediates the neural and hormonal regulation of glycogen breakdown (glycogenolysis) by phosphorylating and thereby activating glycogen phosphorylase. May regulate glycogeneolysis in the testis. In vitro, phosphorylates PYGM (By similarity).

Associated metabolites
ADP